Listeria monocytogenes 10403S: enzymatic reactions outside pathways, EC 3.8

Source: 10403s_RastCyc

Reactions:
- chloroacetate + H2O <=> H+ + glycolate + chloride (EC 3.8.1.2; DHLBXANAU-RXN)
   enzyme: FIG008690: 2-haloalkanoic acid dehalogenase (EC 3.8.1.2), encoded by LMRG_00318
- an (S)-2-haloacid + H2O <=> an (R)-2-hydroxyacid + a halide (EC 3.8.1.2; 2-HALOACID-DEHALOGENASE-RXN)
   enzyme: FIG008690: 2-haloalkanoic acid dehalogenase (EC 3.8.1.2), encoded by LMRG_00318
